Hsp90ab1 (MGI:MGI:96247)
GO-CAM causal activity model. Organism: Mus musculus.

Annotated activities:
- Hsp90ab1 has double-stranded RNA binding [sequence orthology: PMID 21266579]
- Hsp90ab1 acts causally upstream of or within placenta development (results in development of extraembryonic component) [mutant phenotype: PMID 10654595]
- Hsp90ab1 acts causally upstream of or within negative regulation of apoptotic process [mutant phenotype: PMID 17475835]
- Hsp90ab1 acts causally upstream of or within obsolete response to organic substance [direct assay: PMID 17475835]
- Hsp90ab1 acts causally upstream of or within cellular response to interleukin-4 [direct assay: PMID 9798653]
- Hsp90ab1 has protein binding; input Nr3c2 [physical interaction: PMID 11809749]
- Hsp90ab1 has protein binding; input Bcl2 [physical interaction: PMID 17475835]
- Hsp90ab1 has protein binding [physical interaction: PMID 21689689]
- Hsp90ab1 has protein binding; input Rabl2; occurs in testis [physical interaction: PMID 23055941]
Other statements:
- Hsp90ab1 (located in cytoplasm) [direct assay: PMID 17908927]
- Hsp90ab1 (located in intracellular anatomical structure (part of central nervous system)) [direct assay: PMID 9122205]
- Hsp90ab1 (located in mitochondrion (part of brain)) [high throughput direct assay: PMID 14651853]
- Hsp90ab1 (located in mitochondrion (part of heart)) [high throughput direct assay: PMID 14651853]
- Hsp90ab1 (located in mitochondrion (part of liver)) [high throughput direct assay: PMID 14651853]
- Hsp90ab1 (located in mitochondrion (part of metanephros)) [high throughput direct assay: PMID 14651853]